Integrated Analysis of Transcriptome and Metabolome and Evaluation of Antioxidant Activities in Lavandula pubescens
Integrated Analysis of Transcriptome and Metabolome and Evaluation of Antioxidant Activities in Lavandula pubescens. Chang Ha Park, et al. Antioxidants (Basel). 2021 Jul;10(7):1027. PMC8300654, F2

The proposed pathway for the biosynthesis of oleanolic acid and ursolic acid. The terpenoid biosynthetic genes identified in this study are indicated in red: MVA, mevalonic acid; MEP, 2-C-methyl-D-erythritol 4-phosphate; IPP, isopentenyl diphosphate; DMAPP, isomer dimethylallyl diphosphate; AACT, acetyl-CoA acetyltransferase; HMGS, hydroxymethylglutaryl-CoA synthase; HMGR, 3-hydroxy-3-methylglutaryl-CoA reductase; MVK, mevalonate kinase; PMK, phosphomevalonate kinase; MVD, mevalonate-5-pyrophosphate decarboxylase; DXS, 1-deoxy-D-xylulose-5-phosphate synthase; DXR, 1-deoxy-D-xylulose 5-phosphate reductoisomerase; MCT, 2-C-methyl-D-erythritol 4-phosphate cytidylyltransferase; CMK, 4-diphosphocytidyl-2-C-methyl-D-erythritol kinase; MCS, 2-C-methyl-D-erythritol 2,4-cyclodiphosphate synthase; HDS, 4-hydroxy-3-methylbut-2-enyl-diphosphate synthase; HDR, 4-hydroxy-3-methylbut-2-enyl diphosphate reductase; IDI, isopentenyl diphosphate isomerase; GPPS, geranyl diphosphate synthase; GGPPS, geranylgeranyl diphosphate synthase; FPPS, farnesyl pyrophosphate synthase; SQS, squalene synthase; and SQE, squalene epoxidase.
